iUTI89_1310: Extracellular exchange
Organism: Escherichia coli UTI89
384 reactions.

Boundary reactions, extracellular space, leaves the system: Meso-2,6-Diaminoheptanedioate; 3,4-Dihydroxyphenylacetaldehyde; 2',3'-Cyclic AMP; 2,3-diaminopropionate; 3 AMP; 3 CMP; 2-Dehydro-3-deoxy-D-gluconate; 2',3'-Cyclic GMP; 2',3'-Cyclic CMP; Guanosine 3 phosphate; 3-hydroxycinnamic acid; 2',3'-Cyclic UMP; 3-Hydroxypropanoate; 3-(3-hydroxy-phenyl)propionate; 3 UMP; 4-Aminobutanoate; 4-Hydroxyphenylacetaldehyde; 5-Dehydro-D-gluconate; 5-Methylthio-D-ribose; L-alanine-D-glutamate; L-alanine-D-glutamate-meso-2,6-diaminoheptanedioate; L-alanine-D-glutamate-meso-2,6-diaminoheptanedioate-D-alanine; L-alanine-L-glutamate; DCMP; Deoxycytidine; Dodecanoate (n-C12:0); DGMP; Deoxyguanosine; Dihydroxyacetone; DIMP C10H12N4O7P; Acetate; Acetoacetate; Acetaldehyde; N-Acetyl-D-galactosamine; N-Acetyl-D-galactosamine 1-phosphate; N-Acetyl-D-glucosamine; N-Acetyl-D-glucosamine 1-phosphate; Deoxyinosine; Dimethyl sulfide; N-Acetyl-D-mannosamine; Dimethyl sulfoxide; (R)-Propane-1,2-diol; Dopamine; Doxorubicin; N-Acetylmuramate; N-Acetylneuraminate; DTMP; 4-Amino-4-deoxy-L-arabinose modified core oligosaccharide lipid A; DUMP; (S)-Propane-1,2-diol; Deoxyuridine; O-Acetyl-L-serine; Adenine; (enterobacterial common antigen)x4 core oligosaccharide lipid A; 1,4-alpha-D-glucan; Phosphoethanolamine KDO(2)-lipid (A); Enterochelin; Ethanolamine; Adenosine; Adenosylcobalamin; Silver; Agmatine; 2-Oxoglutarate; Beta-Alanine; Ethanesulfonate; Ethanol; D-Fructose 6-phosphate; Formaldehyde; D-Alanine; L-Alanine; D-Alanyl-D-alanine; Fe(III)dicitrate; D-Allose; Ferric 2,3-dihydroxybenzoylserine; 1,5-Diaminopentane; Fe(III)hydroxamate; Fe(III)hydoxamate, unloaded; Allantoin; AMP; N-Acetyl-D-glucosamine(anhydrous)N-Acetylmuramic acid; Ferrichrome; L-Arabinose; Ferrichrome minus Fe(III); Arbutin; Aerobactin minus Fe3; Aerobactin; L-Arginine; Fe-enterobactin; Generic ferrioxamine-Fe-III; Ferroxamine minus Fe(3); Formate; D-Fructose; L-Ascorbate; L-Asparagine; Hydrogen; Arsenite; Fructoselysine; D-Fructuronate; L-Fucose; Fumarate; Fusidic acid; D-Glucose 1-phosphate; Sn-Glycero-3-phosphocholine; Sn-Glycero-3-phosphoethanolamine; L-Aspartate; Biotin; Butyrate (n-C4:0); Butanesulfonate; Cobinamide; Glycerophosphoglycerol; Sn-Glycero-3-phospho-1-inositol; Glycerophosphoserine; Cadmium; Cys Gly; Choline; D-Glucose 6-phosphate; D-Galactose; Beta D-Galactose; N,N'-diacetylchitobiose; Citrate; Alpha-D-Galactose 1-phosphate; Hydrogen peroxide; D-Galactarate; D-Galactonate; L-Galactonate; Chloramphenicol; CMP; Galactitol; D-Galacturonate; Hydrogen sulfide; D-Glucosamine; D-Glucosamine 6-phosphate; Gamma-butyrobetaine; GDP; Core oligosaccharide lipid A; Core oligosaccharide lipid A diphosphate; Coprogen; Coprogen unloaded (no Fe(III)); D-Gluconate; Hepta-acylated core oligosaccharide lipid A (E. coli); D-Glucarate; L-Carnitine; D-Carnitine; Cytosine; D-Glucuronate; D-Glucuronate 1-phosphate; Cu+; Hepta-acylated KDO(2)-lipid (A); L-Glutamine; L-Glutamate.

Boundary reactions, extracellular space, leaves the system: Hydrogen cyanide; Hexadecanoate (n-C16:0); Cyanate; D-Cysteine; Glycine; D-Glyceraldehyde; L-Cysteine; Hexadecenoate (n-C16:1); Cytidine; Deoxyadenosine; Glycine betaine; Glycerol; (R)-Glycerate; DAMP; Decanoate (n-C10:0); Glycerol 2-phosphate; Glycerol 3-phosphate; Glycolate; Mercury charged 2; GMP; Guanosine; Oxidized glutathione; Propanal; Phenylpropanoate; Phosphonate; L-Proline; Reduced glutathione; GTP; L-Prolinylglycine; L-Histidine; Psicoselysine; O-Phospho-L-serine; Guanine; L-Homoserine; Putrescine; Pyridoxamine; Pyridoxal; Pyridoxine; Hexanoate (n-C6:0); Pyruvate; Quinate; Alpha-D-Ribose 5-phosphate; Hypoxanthine; Rifampin; D-Ribose; L-Rhamnose; D-Sorbitol; D-Serine; L-Serine; L-Idonate; Shikimate; Sulfur dioxide; L-Isoleucine; Sulfite; Spermidine; Succinate; IMP; Sucrose; Sulfoacetate; D-tartrate; L-tartrate; Taurine; Thiocyanate; Thiamin; L-Threonine; Indole; L-Threonine O-3-phosphate; Thymine; Thymidine; Trimethylamine; Myo-Inositol; Trimethylamine N-oxide; Trehalose; L-Tryptophan; Inosine; Thiosulfate; Isethionic acid; Tetradecanoate (n-C14:0); Tetradecenoate (n-C14:1); Tetracycline; Tyramine; L-Tyrosine; Phosphotyrosine; UDP-N-acetyl-D-glucosamine; UDP-N-acetyl-D-galactosamine; UDPglucose; UDPgalactose; UDP-D-glucuronate; KDO(2)-lipid IV(A); UMP; Uracil; D-Lactate; Urea; Uridine; L-Valine; L-Lactate; Xanthine; Xanthosine 5'-phosphate; Xanthosine; D-Xylose; L-Xylulose; Lactose; L-Leucine; KDO(2)-lipid (A); Cold adapted KDO(2)-lipid (A); Undecaprenyl diphosphate galactose-rhamnose-mannose-abequose; Lipoate; L-Lysine; L-Lyxose; D-Malate; L-Malate; Maltose; Maltohexaose; Maltopentaose; Maltotriose; Maltotetraose; D-Mannose; D-Mannose 6-phosphate; 2(alpha-D-Mannosyl)-D-glycerate; Melibiose; Methanol; D-Methionine; L-Methionine; L-methionine-R-sulfoxide; L-Methionine Sulfoxide; Minocycline; Myo-Inositol hexakisphosphate; S-Methyl-L-methionine; D-Mannitol; Methanesulfonate; Nitrous oxide; Nicotinate; NMN; Nitric oxide; Nitrite; Nitrate; Novobiocin; (O16 antigen)x4 core oligosaccharide lipid A; Superoxide anion; Octadecanoate (n-C18:0); Octadecenoate (n-C18:1); Octanoate (n-C8:0); Ornithine; Orotate; Phenylacetaldehyde; Phenethylamine; L-Phenylalanine; Protoheme; (R)-Pantothenate; Propionate (n-C3:0).

Boundary reactions, extracellular space, leaves the system: Oxaloacetate; Salmochelin-S2-Fe-III; L Cystine; 2-3-dihydroxybenzoylserine trimer-Fe-III; Deoxyribose; Ferrioxamine-B-fe; Salmochelin-S4-Fe-III; 4-Hydroxyphenylacetate; D-Glycerate 2-phosphate; 4-Aminobenzoate; Formamide; Membrane LPS mixture; Cis-Aconitate; Ferrioxamine-B; Tricarballylate; Trithionate; Salmochelin-SX; 2-Aminoethylphosphonate; 4-Hydroxy-L-threonine; Isocitrate; Ferrioxamine-E-fe; Ferrioxamine-E; O-antigen-x20-core-oligosaccharide-lipid-A; Residual-atoms-of-reaction-DMBZIDSYN; Phosphoenolpyruvate; 2-3-dihydroxybenzoylserine trimer; Tetrathionate; Ferrioxamine-G-fe; Salmochelin-S4; D-Tagatose; Salmochelin-S2; N Ribosylnicotinamide; Aminoimidazole-riboside; 1-deoxy-D-xylulose; 3-Phospho-D-glycerate; 3 Nitrotyramine; 6 Aminopenicillanic acid; Undecaprenyl diphosphate galactose-rhamnose-mannose-abequose-acetyl; 4 Hydroxyphenylacetic acid; L-gulonate; Penicillin G; Phenylacetic acid; Salicin; D Galactosamine; Raffinose; Ferrioxamine-G; D Arabinose; Diacetyl C4H6O2; R R 2 3 Butanediol C4H10O2; 1,3-Propanediol; Ribitol; Cellobiose; Benzoate; D-Arabitol; Iron; KO-KDO-LIPID A; 3 Hydroxyphenylacetic acid; O6 antigen x4 core oligosaccharide lipid A.

Boundary reactions, extracellular space, both ways: Fe2+; Iron (Fe3+); H+; Calcium; Cob(I)alamin; H2O; Chloride; CO2; Co2+; D-Glucose; Copper; Selenate; Selenite; Sulfate; Tungstate; Potassium; Zinc; Magnesium; Manganese; Molybdate; Sodium; Ammonium; Nickel; O2; Phosphate.

Boundary reactions, extracellular space, closed by default: Chitobiose.